Pathway figure: Proposed mechanism whereby 1,25(OH)2D3-VDR signaling inhibits the Ang-2-Tie-2-MLCK pathway and the RAS cascade to attenuate LPS-induced ALI
Paper: VDR Attenuates Acute Lung Injury by Blocking Ang-2-Tie-2 Pathway and Renin-Angiotensin System. Juan Kong, et al. Mol Endocrinol. 2013 Dec;27(12):2116-2125. PMC3857197, F8
Possible Homo sapiens genes, matched automatically to the figure's text: MLC1, NFKB1, IRF6

Caption: Proposed mechanism whereby 1,25(OH)2D3-VDR signaling inhibits the Ang-2-Tie-2-MLCK pathway and the RAS cascade to attenuate LPS-induced ALI. Dashed line indicates speculation. p-MLC, phosphorylated MLC; 1,25VD, 1,25(OH)2D3.
